The constructed network included a main connected component and 9 isolated nodes (DEGs)
Assessment of Cytokine-Mediated Signaling Pathway Dysregulation in Arm Skin After CO2 Laser Therapy. Mohammad Rostami-Nejad, et al. J Lasers Med Sci. 2019 Autumn;10(4):257-263. PMC6885903, F3

The constructed network included a main connected component and 9 isolated nodes (DEGs). The main connected component, namely the network contained 169 interacted genes (see ). The network was a scale-free network and therefore it was possible to introduce a limited number of genes that were important relative to the others. These crucial genes can be identified via the centrality analysis of the network. Based on the degree value, 10% of the top queried DEGs including STAT1, MX1, ISG15, OAS1, IFIT1, IRF8, and OASL were determined as hubs. Two DEGs, namely OAS2 and RSAD2 which had a degree value near the last hubs, were also added to the hub nodes (see ). Similar to the hubs, the bottlenecks were identified based on betweenness centrality and are tabulated in . The connections between the hubs and the bottlenecks are shown in the illustrated sub-network in . The number of links and kinds of neighbors in this sub-network are different. Since gene ontology can provide useful information about the roles of the central nodes, the related biological terms were determined for the central genes. As it is shown in , except SAMSN1, the other hubs and bottlenecks were related to the relevant biological terms. The biological terms are shown in and in more details. The terms were extracted from KEGG, REACTOME_Pathways, GO_Cellular Component-EBI-UniProt-GOA, and GO_Biological PROCESS-EBI-UniProt-GOA (27.02.2019) via Clue GO v2.5.4.

Text mining of the figure suggests these Homo sapiens genes: IL6, RSAD2, OAS2, IFIT1, OASL, ISG15, PTPRC, OAS1, RORC, IRF8, SAMSN1, MX1, STAT1
